ModelSEED biochemistry: EC 2.8.3

62 reactions.

succinyl-CoA:malate CoA-transferase (rxn00286): Succinyl-CoA + L-Malate <=> Succinate + Malyl-CoA. EC 2.8.3.-, 2.8.3.22; dG'0 -1.0 +/- 2.0 kcal/mol (dGPredictor); KEGG R00406; MetaCyc RXN-8964; Rhea 38255, 38256, 38257, 38258; also called succinyl-CoA:(S)-malate CoA-transferase
Acetoacetyl-CoA:acetate CoA-transferase (rxn00990): Acetate + Acetoacetyl-CoA <=> Acetyl-CoA + Acetoacetate. EC 2.8.3.-, 2.8.3.8; dG'0 -1.2 +/- 0.0 kcal/mol (openTECR); KEGG R01359; MetaCyc ACETOACETYL-COA-TRANSFER-RXN; BiGG ACACCT; Rhea 27806, 27807, 27808, 27809; also called acetoacetyl-coa transferase; acetyl-CoA:acetoacetyl-CoA transferase
lactoyl-CoA:propanoate CoA-transferase (rxn01056): Propionate + Lactoyl-CoA <=> Propionyl-CoA + L-Lactate. EC 2.8.3.-, 2.8.3.1; KEGG R01449; MetaCyc PROPIONLACT-RXN
acetyl-CoA: 4-hydroxybutanoate CoA transferase (rxn03641): Acetyl-CoA + 4-Hydroxybutanoate <=> Acetate + 4-Hydroxybutyryl-CoA. EC 2.8.3.-; dG'0 -1.5 +/- 1.5 kcal/mol (dGPredictor); KEGG R05336; MetaCyc RXN-8889; also called acetyl-CoA:4-hydroxybutanoate CoA-transferase
R06904 (rxn04713): Succinyl-CoA + Naphthyl-2-methyl-succinic acid <=> Succinate + Naphthyl-2-methyl-succinyl-CoA. EC 2.8.3.-; dG'0 -0.2 +/- 0.4 kcal/mol (eQuilibrator); KEGG R06904
3-hydroxy-5-oxohexanoyl-CoA:acetate CoA-transferase (rxn07623): Acetyl-CoA + 3-Hydroxy-5-oxohexanoate <=> Acetate + 3-Hydroxy-5-oxohexanoyl-CoA. EC 2.8.3.-, 2.8.3.8; dG'0 -0.2 +/- 0.4 kcal/mol (eQuilibrator); KEGG R07832; MetaCyc R8-RXN
R07881 (rxn07671): H2O + 2-Naphthoyl-CoA => CoA + H+ + 2-Naphthoic acid. EC 2.8.3.-; dG'0 -7.0 +/- 0.4 kcal/mol (eQuilibrator); KEGG R07881
R08097 (rxn07886): H2O + trans-Geranyl-CoA => CoA + H+ + Geranic acid. EC 2.8.3.-; dG'0 -7.0 +/- 0.4 kcal/mol (eQuilibrator); KEGG R08097
RXN0-3601.c (rxn08254): Carnitine + gamma-butyrobetainyl-CoA <=> gamma-butyrobetaine + Carnitinyl-CoA. EC 2.8.3.-, 2.8.3.21; dG'0 -0.3 +/- 0.4 kcal/mol (eQuilibrator); KEGG R10644; MetaCyc RXN0-3601; BiGG CRNBTCT; Rhea 28418, 28419, 28420, 28421; also called 4-Trimethylammoniobutanoyl-CoA:L-carnitine CoA-transferase; gamma-butyrobetainyl-CoA: carnitine CoA transferase
RXN0-268.c (rxn09174): Succinate + Propionyl-CoA <=> Succinyl-CoA + Propionate. EC 2.8.3.-; MetaCyc RXN0-268; BiGG PPCSCT; Rhea 28010, 28011, 28012, 28013; also called Propanoyl-CoA: succinate CoA-transferase
beta-alanine CoA-transferase (rxn14349): beta-Alanine => beta-Alanyl-CoA. EC 2.8.3.-; KEGG R00914; not balanced as written (MI:C:21/H:31/N:7/O:15/P:3/S:1|CI:-3)
mesaconyl-CoA C1,C4-CoA-mutase (rxn16143): Mesaconyl-CoA <=> Mesaconyl-C4-CoA. EC 2.8.3.-, 5.4.1.3; dG'0 0.0 +/- 0.0 kcal/mol (eQuilibrator); KEGG R09283; MetaCyc RXN-13230; Rhea 38267, 38268, 38269, 38270; also called mesaconyl-C1-CoA C4-CoA transferase
LACCOA-RXN.c (rxn20020): Propionyl-CoA + D-Lactate <=> Propionate + D-lactoyl-CoA. EC 2.8.3.-; MetaCyc LACCOA-RXN
RXN-8889.e (rxn25216): Acetyl-CoA + 4-Hydroxybutanoate <=> Acetate + 4-Hydroxybutyryl-CoA. EC 2.8.3.-; dG'0 -1.5 +/- 1.5 kcal/mol (dGPredictor); KEGG R05336; MetaCyc RXN-8889; also called acetyl-CoA: 4-hydroxybutanoate CoA transferase; acetyl-CoA:4-hydroxybutanoate CoA-transferase; obsolete duplicate of rxn03641
- (rxn32233): H2O + 2-Naphthoyl-CoA => CoA + H+ + 2-Naphthoic acid. EC 2.8.3.-; dG'0 -7.0 +/- 0.4 kcal/mol (eQuilibrator); KEGG R07881; obsolete duplicate of rxn07671
- (rxn33440): Succinyl-CoA + Naphthyl-2-methyl-succinic acid <=> Succinate + Naphthyl-2-methyl-succinyl-CoA. EC 2.8.3.-; dG'0 -0.2 +/- 0.4 kcal/mol (eQuilibrator); KEGG R06904; obsolete duplicate of rxn04713
unnamed reaction (rxn41271): Acetyl-CoA + 2-Butenoate <=> Acetate + Crotonyl-CoA. EC 2.8.3.-; MetaCyc RXN-15008
Acetyl-CoA:propanoate CoA-transferase (rxn00677): Acetyl-CoA + Propionate <=> Acetate + Propionyl-CoA. EC 2.8.3.1; dG'0 1.8 +/- 2.1 kcal/mol (dGPredictor); KEGG R00928; MetaCyc PROPIONATE-COA-TRANSFERASE-RXN; Rhea 23520, 23521, 23522, 23523; also called propionate CoA-transferase; propionate coenzyme A-transferase; propionate-CoA:lactoyl-CoA transferase; propionyl CoA:acetate CoA transferase
R05508 (rxn03798): Acetate + Lactoyl-CoA <=> Acetyl-CoA + L-Lactate. EC 2.8.3.1; dG'0 -0.4 +/- 0.4 kcal/mol (eQuilibrator); KEGG R05508; MetaCyc RXN-15724
unnamed reaction (rxn41806): Acetyl-CoA + D-Lactate <=> Acetate + D-lactoyl-CoA. EC 2.8.3.1; dG'0 -0.4 +/- 0.7 kcal/mol (eQuilibrator); MetaCyc RXN-15723
Succinyl-CoA:oxalate CoA-transferase (rxn01136): Succinyl-CoA + Oxalate <=> Succinate + Oxalyl-CoA. EC 2.8.3.2; KEGG R01559; MetaCyc OXALATE-COA-TRANSFERASE-RXN; Rhea 23588, 23589, 23590, 23591; also called oxalate CoA-transferase; oxalate coenzyme A-transferase; succinyl-beta-ketoacyl-CoA transferase
Acetyl-CoA:malonate CoA-transferase (rxn00534): Acetyl-CoA + Malonate <=> Acetate + Malonyl-CoA. EC 2.8.3.3; dG'0 -1.8 +/- 0.4 kcal/mol (eQuilibrator); KEGG R00743; MetaCyc MALONATE-COA-TRANSFERASE-RXN; Rhea 18817, 18818, 18819, 18820; also called malonate CoA-transferase; malonate coenzyme A-transferase
succinyl-CoA:acetoacetate CoA-transferase (rxn00290): Succinyl-CoA + Acetoacetate <=> Succinate + Acetoacetyl-CoA. EC 2.8.3.5; dG'0 3.2 +/- 0.5 kcal/mol (openTECR); KEGG R00410; MetaCyc RXNI-2; BiGG OCOAT1, OCOAT1r; Rhea 25480, 25481, 25482, 25483; also called 3-oxoacid CoA-transferase (Succinyl-CoA: acetoacetate); 3-oxoacidCoA-transferase-Succinyl-CoA-acetoacetate; Succinyl-CoA:3-oxo-acid CoA-transferase; acetoacetate CoA-transferase
Succinyl-CoA:3-oxo-acid CoA-transferase (rxn06039): Succinyl-CoA + 3-Oxo acid <=> Succinate + 3-Oxoacyl-CoA. EC 2.8.3.5; KEGG R01780; Rhea 24564, 24565, 24566, 24567
3-oxoacid CoA-transferase (rxn17769): Succinyl-CoA + 3-Oxo acid <=> Succinate + 3-KETOACYL-COA. EC 2.8.3.5; MetaCyc 3-OXOACID-COA-TRANSFERASE-RXN; also called 3-ketoacid CoA-transferase; 3-ketoacid coenzyme A transferase; 3-oxo-CoA transferase; 3-oxoacid CoA dehydrogenase; not balanced as written (MI:C:1/H:2)
Succinyl-CoA:3-oxoadipate CoA-transferase (rxn02143): Succinyl-CoA + 3-Oxoadipate <=> Succinate + 3-Oxoadipyl-CoA. EC 2.8.3.6; dG'0 2.8 +/- 1.5 kcal/mol (dGPredictor); KEGG R02990; MetaCyc 3-OXOADIPATE-COA-TRANSFERASE-RXN; BiGG 3OADPCOAT, PCAIJ; Rhea 12048, 12049, 12050, 12051; also called 3-oxoadipate CoA-transferase; 3-oxoadipate coa-transferase; 3-oxoadipate coenzyme A-transferase; 3-oxoadipate succinyl-CoA transferase
RXN-10085.c (rxn20844): Succinyl-CoA + 4-Methyl-3-oxoadipate <=> Succinate + 4-methyl-3-ketoadipyl-CoA. EC 2.8.3.6; dG'0 2.8 +/- 1.5 kcal/mol (dGPredictor); MetaCyc RXN-10085
Succinyl-CoA:citramalate CoA-transferase (rxn02121): Succinyl-CoA + Citramalate <=> Succinate + Citramalyl-CoA. EC 2.8.3.7; dG'0 -1.1 +/- 0.6 kcal/mol (eQuilibrator); KEGG R02956
Succinyl-CoA:citramalate CoA-transferase (rxn02258): Succinyl-CoA + S-Citramalate <=> Succinate + L-Citramalyl-CoA. EC 2.8.3.7; dG'0 -1.1 +/- 0.6 kcal/mol (eQuilibrator); KEGG R03154; MetaCyc 2.8.3.7-RXN; Rhea 38287, 38288, 38289, 38290; also called citramalate CoA-transferase; citramalate coenzyme A-transferase; itaconate CoA-transferase; succinate-citramalate CoA-transferase
Butanoyl-CoA:acetate CoA-transferase (rxn00875): Acetate + Butyryl-CoA <=> Acetyl-CoA + Butyrate. EC 2.8.3.8; dG'0 1.5 +/- 1.5 kcal/mol (dGPredictor); KEGG R01179; MetaCyc R11-RXN; BiGG BUTCT; Rhea 30071, 30072, 30073, 30074; also called Acetyl-CoA:butyrate-CoA transferase; acetate coa-transferase; butyryl coenzyme A transferase; butyryl-CoA:acetate CoA-transferase
Acyl-CoA:acetate CoA-transferase (rxn05833): Acetate + H+ + Acyl-CoA <=> Acetyl-CoA + Alkanate. EC 2.8.3.8; KEGG R00393
Acetyl-CoA:hexanoate-CoA transferase (rxn08733): Acetyl-CoA + Hexanoate <=> Acetate + Hexanoyl-CoA. EC 2.8.3.8; dG'0 -1.5 +/- 1.5 kcal/mol (dGPredictor); BiGG HXCT
acyl-CoA:acetate CoA-transferase (rxn19023): Acetate + Saturated-Fatty-Acyl-CoA <=> Acetyl-CoA + Fatty-Acids. EC 2.8.3.8; MetaCyc ACECOATRANS-RXN; also called acetate CoA-transferase; acetate coenzyme A-transferase; butyryl CoA:acetate CoA transferase; butyryl coenzyme A transferase; not balanced as written (MI:C:-3/H:-5|CI:1)
unnamed reaction (rxn41232): Acetate + Saturated-Fatty-Acyl-CoA <=> Acetyl-CoA + CPD66-39. EC 2.8.3.8; MetaCyc ACECOATRANS-RXN
Butanoyl-CoA:acetoacetate CoA-transferase (rxn00994): Butyryl-CoA + Acetoacetate <=> Butyrate + Acetoacetyl-CoA. EC 2.8.3.9; dG'0 2.8 +/- 1.5 kcal/mol (dGPredictor); KEGG R01365; MetaCyc 2.8.3.9-RXN; Rhea 12961, 12962, 12963, 12964; also called butyrate-acetoacetate CoA-transferase; butyryl coenzyme A-acetoacetate coenzyme A-transferase; butyryl-CoA-acetoacetate CoA-transferase
Acetyl-CoA:citrate CoA-transferase (rxn00972): Acetyl-CoA + Citrate <=> Acetate + (3S)-Citryl-CoA. EC 2.8.3.10; dG'0 -2.5 +/- 0.5 kcal/mol (eQuilibrator); KEGG R01323; MetaCyc 2.8.3.10-RXN; Rhea 19405, 19406, 19407, 19408; also called citrate CoA-transferase
citrate CoA-transferase (rxn19317): Citrate + CITRATE-LYASE <=> Acetate + Citrate-Lyase-Citryl-Forms. EC 2.8.3.10; MetaCyc CITTRANS-RXN; also called acetyl-ACP:citrate ACP transferase; acetyl-CoA:citrate CoA-transferase; citrate-ACP transferase; not balanced as written (CPDFORMERROR)
unnamed reaction (rxn43073): Citrate + CITRATE-LYASE <=> Acetate + Citrate-Lyase-Citryl-Form. EC 2.8.3.10; MetaCyc CITTRANS-RXN
Acetyl-CoA:citramalate CoA-transferase (rxn02120): Acetyl-CoA + Citramalate <=> Acetate + L-Citramalyl-CoA. EC 2.8.3.11; dG'0 -2.2 +/- 0.5 kcal/mol (eQuilibrator); KEGG R02955; Rhea 17621, 17622, 17623, 17624
Acetyl-CoA:citramalate CoA-transferase (rxn02257): Acetyl-CoA + S-Citramalate <=> Acetate + L-Citramalyl-CoA. EC 2.8.3.11; dG'0 -2.2 +/- 0.5 kcal/mol (eQuilibrator); KEGG R03153; MetaCyc CITRAMALATE-COA-TRANSFERASE-RXN; also called citramalate CoA-transferase
(E)-Glutaconate CoA-transferase (rxn02740): Acetyl-CoA + Glutaconic acid <=> Acetate + Glutaconyl-1-CoA. EC 2.8.3.12; dG'0 -1.3 +/- 0.4 kcal/mol (eQuilibrator); KEGG R03884; MetaCyc GLUTACONATE-COA-TRANSFERASE-RXN; Rhea 23208, 23209, 23210, 23211; also called (E)-glutaconate:acetyl-CoA CoA-transferase; acetyl-CoA:(E)-glutaconate CoA-transferase; glutaconate CoA-transferase
(E)-Glutaconate CoA-transferase (rxn02810): Acetyl-CoA + 2-Hydroxyglutarate <=> Acetate + 2-Hydroxyglutaryl-CoA. EC 2.8.3.12; dG'0 -1.3 +/- 0.4 kcal/mol (eQuilibrator); KEGG R04000; Rhea 42076, 42077, 42078, 42079
R05509 (rxn03799): Acetyl-CoA + Acrylate <=> Acetate + Acrylyl-CoA. EC 2.8.3.12; dG'0 -0.2 +/- 0.4 kcal/mol (eQuilibrator); KEGG R05509
(E)-Glutaconate CoA-transferase (rxn15438): Acetyl-CoA + (R)-2-Hydroxyglutarate <=> Acetate + 2-Hydroxyglutaryl-CoA. EC 2.8.3.12; dG'0 0.4 +/- 0.7 kcal/mol (eQuilibrator); KEGG R04000; MetaCyc RXN-1082
(E)-Glutaconate CoA-transferase (rxn15439): Acetyl-CoA + (S)-2-Hydroxyglutarate <=> Acetate + 2-Hydroxyglutaryl-CoA. EC 2.8.3.12; KEGG R04000
succinyl-CoA:3-hydroxy-3-methylglutarate CoA-transferase (rxn01503): Succinyl-CoA + Meglutol <=> Succinate + HMG-CoA. EC 2.8.3.13; dG'0 -0.2 +/- 0.4 kcal/mol (eQuilibrator); KEGG R02084; MetaCyc 2.8.3.13-RXN; Rhea 12284, 12285, 12286, 12287; also called dicarboxyl-CoA:dicarboxylic acid coenzyme A transferase; hydroxymethylglutarate coenzyme A-transferase; succinate-hydroxymethylglutarate CoA-transferase
Acetyl-CoA:5-hydroxypentanoate CoA-transferase (rxn02848): Acetyl-CoA + 5-Hydroxypentanoate <=> Acetate + 5-Hydroxypentanoyl-CoA. EC 2.8.3.14; dG'0 -1.5 +/- 1.5 kcal/mol (dGPredictor); KEGG R04057; MetaCyc 5-HYDROXYPENTANOATE-COA-TRANSFERASE-RXN; Rhea 23496, 23497, 23498, 23499; also called 5-hydroxypentanoate CoA-transferase; 5-hydroxyvalerate CoA-transferase; 5-hydroxyvalerate coenzyme A transferase
R05588 (rxn03868): Succinyl-CoA + Benzylsuccinate <=> Succinate + Benzylsuccinyl-CoA. EC 2.8.3.15; dG'0 -0.2 +/- 0.4 kcal/mol (eQuilibrator); KEGG R05588; MetaCyc RXN-864; Rhea 16469, 16470, 16471, 16472; also called benzylsuccinate CoA-transferase; succinyl-CoA:(R)-2-benzylsuccinate CoA-transferase; succinyl-CoA:(R)-benzylsuccinate CoA-transferase
formyl-CoA:oxalate CoA-transferase (rxn05044): Oxalate + Formyl-CoA <=> Formate + Oxalyl-CoA. EC 2.8.3.16; KEGG R07290; MetaCyc RXN0-1382; Rhea 16545, 16546, 16547, 16548; also called formyl-CoA oxalate CoA-transferase; formyl-CoA transferase; formyl-coenzyme A transferase
unnamed reaction (rxn41691): Succinate + Formyl-CoA <=> Formate + Succinyl-CoA. EC 2.8.3.16; MetaCyc RXN-19490
(E)-cinnamoyl-CoA:(R)-phenyllactate CoA-transferase (rxn07603): PLCT + (E)-Cinnamoyl-CoA <=> H+ + (E)-Cinnamate + (R)-Phenyllactyl-CoA. EC 2.8.3.17; KEGG R07796
cinnamoyl-CoA:phenyllactate CoA-transferase (rxn17738): Cinnamoyl-CoA + (R)-phenyllactate <=> (E)-Cinnamate + (R)-Phenyllactyl-CoA. EC 2.8.3.17; MetaCyc 2.8.3.17-RXN; also called (E)-cinnamoyl-CoA:(R)-phenyllactate CoA-transferase; FldA
RXN-8807.c (rxn25164): Acetyl-CoA + Succinate <=> Acetate + Succinyl-CoA. EC 2.8.3.18; dG'0 -1.5 +/- 1.5 kcal/mol (dGPredictor); KEGG R10343; MetaCyc RXN-8807; Rhea 35711, 35712, 35713, 35714; also called succinyl-CoA:acetate CoA-transferase
RXN-8807.m (rxn25165): Acetyl-CoA + Succinate <=> Acetate + Succinyl-CoA. EC 2.8.3.18; dG'0 -1.5 +/- 1.5 kcal/mol (dGPredictor); KEGG R10343; MetaCyc RXN-8807; Rhea 35711, 35712, 35713, 35714; also called succinyl-CoA:acetate CoA-transferase; obsolete duplicate of rxn25164
acetyl-CoA:oxalate CoA-transferase (rxn40364): Acetyl-CoA + Oxalate <=> Acetate + Oxalyl-CoA. EC 2.8.3.19; KEGG R10614; MetaCyc RXN0-7075; Rhea 37883, 37884, 37885, 37886
Succinyl-CoA:citramalate CoA-transferase (rxn01734): Succinyl-CoA + Itaconate <=> Succinate + Itaconyl-CoA. EC 2.8.3.20, 2.8.3.7; dG'0 -0.2 +/- 0.4 kcal/mol (eQuilibrator); KEGG R02407; MetaCyc RXN-8987; Rhea 38283, 38284, 38285, 38286; also called succinyl-CoA:itaconate CoA-transferase
succinyl-CoA:(R)-citramalate CoA-transferase (rxn40388): Succinyl-CoA + D-Citramalate <=> Succinate + (3R)-Citramalyl-CoA. EC 2.8.3.20; dG'0 -1.1 +/- 0.6 kcal/mol (eQuilibrator); KEGG R10640
(E)-4-(trimethylammonio)but-2-enoyl-CoA:L-carnitine CoA-transferase (rxn40390): Carnitine + crotonobetainyl-CoA <=> 4-(Trimethylammonio)but-2-enoate + Carnitinyl-CoA. EC 2.8.3.21; KEGG R10643; MetaCyc RXN-14936; Rhea 28526, 28527, 28528, 28529
unnamed reaction (rxn40728): Succinyl-CoA + Citramalate <=> Succinate + CPD-15844. EC 2.8.3.22; dG'0 -1.1 +/- 0.6 kcal/mol (eQuilibrator); MetaCyc RXN-14933
unnamed reaction (rxn42997): Caffeate + 3-(3,4-dihydroxyphenyl)propanoyl-CoA <=> Caffeoyl-CoA + Dihydrocaffeic acid. EC 2.8.3.23; dG'0 1.3 +/- 0.2 kcal/mol (eQuilibrator); MetaCyc RXN-16745; Rhea 38027, 38028, 38029, 38030
unnamed reaction (rxn42773): D-2-Hydroxyisocaproate + 4-methylpentanoyl-CoA <=> (R)-2-hydroxyisocaproyl-CoA + 4-methylpentanoate. EC 2.8.3.24; dG'0 -0.0 +/- 0.0 kcal/mol (eQuilibrator); MetaCyc RXN-16246; Rhea 49440, 49441, 49442, 49443
unnamed reaction (rxn43170): Choloyl-CoA => Cholate + Deoxycholoyl-CoA. EC 2.8.3.25; MetaCyc RXN-15366; not balanced as written (MI:C:-24/H:-39/O:-4|CI:1)